MNXR173232: L-Arabitol:NAD+ 1-oxidoreductase

Reaction: NADH (MNXM10) + H(+) (MNXM1) + beta-L-arabinofuranose (MNXM730690) = L-arabinitol (MNXM740330) + NAD(+) (MNXM8)
Mass and charge balanced.
EC numbers: 1.1.1.21 (aldose reductase)

The same reaction in each source database:
- ModelSEED rxn15238 (L-Arabitol:NAD+ 1-oxidoreductase; R01758): NAD + L-Lyxitol = NADH + H+ + beta-L-Arabinose
